MNXR172531: alpha-D-xyloside xylohydrolase

Reaction: XLLG + H2O = hydrolyzed XLLG
Not balanced or not checked.
Compounds:
- XLLG (MNXM1099973; sabiorkM:30550)
- H2O (WATER; mnx:WATER), H2O, charge 0, SMILES [H]O[H]
- hydrolyzed XLLG (MNXM1099983; sabiorkM:30560)
EC numbers: 3.2.1.177 (alpha-D-xyloside xylohydrolase)

The same reaction in each source database:
- SABIO-RK 14697: H2O + XLLG = hydrolyzed XLLG
